Ptges2 (MGI:MGI:1917592)
GO-CAM causal activity model. Organism: Mus musculus.

Annotated activities:
- Ptges2 has DNA binding [PMID 12050152]
- Ptges2 acts causally upstream of or within secretion [PMID 16217040]
- Ptges2 acts causally upstream of or within positive regulation of DNA-templated transcription [PMID 12050152]
Other statements:
- Ptges2 (located in cytosol) [PMID 12050152]
- Ptges2 (located in mitochondrion) [PMID 18614015]
- Ptges2 (located in nucleus) [PMID 12050152]